Pathway: peptidoglycan recycling
Organism: Xylella fastidiosa (strain 9a5c)

Class: Cell wall biogenesis

Member: Anhydro-N-acetylmuramic acid kinase, gene anmK (XF_0166), UniProt Q9PGY0, EC 2.7.1.170
  1,6-anhydro-N-acetyl-beta-muramate + ATP + H2O = N-acetyl-D-muramate 6-phosphate + ADP + H(+) [RHEA:24952]
  Evidence for the pathway: by sequence model
Member: Beta-hexosaminidase, gene nagZ (XF_2355), UniProt Q9PAZ0, EC 3.2.1.52
  Hydrolysis of terminal non-reducing N-acetyl-D-hexosamine residues in N-acetyl-beta-D-hexosaminides.
  Location: Cytoplasm
  Function: Plays a role in peptidoglycan recycling by cleaving the terminal beta-1,4-linked N-acetylglucosamine (GlcNAc) from peptide-linked peptidoglycan fragments, giving rise to free GlcNAc, anhydro-N-acetylmuramic acid and anhydro-N-acetylmuramic acid-linked peptides.
  Evidence for the pathway: by sequence model
